CHP1-SLC9A3 complex
Homo sapiens, CORUM

Sodium-proton exchanger 3 (NHE3/SLC9A3) located in the apical membrane of renal and gastrointestinal epithelia mediates salt and fluid absorption and regulates pH homeostasis. As an auxiliary regulatory factor of NHE proteins, calcineurin B homologous protein 1 (CHP1) facilitates NHE3 maturation, plasmalemmal expression, and pH sensitivity.

Synonyms: CHP1-NHE3 complex
Functions: regulation of sodium:proton antiporter activity
Cell line: CHO cells
Purification: electron microscopy
Reference: PMID 35613257

Subunits (2):
- SLC9A3 (solute carrier family 9 member A3): Sodium/hydrogen exchanger 3
- CHP1 (calcineurin like EF-hand protein 1): Calcineurin B homologous protein 1
